2-deoxy-D-ribose 1-phosphate degradation in Bacillus anthracis (strain A0248)

Class: Carbohydrate degradation

Sub-pathway: D-glyceraldehyde 3-phosphate and acetaldehyde from 2-deoxy-alpha-D-ribose 1-phosphate
Step 1 of 2: Phosphopentomutase, gene deoB (BAA_4330), UniProt C3P7M3, EC 5.4.2.7
  2-deoxy-alpha-D-ribose 1-phosphate = 2-deoxy-D-ribose 5-phosphate [RHEA:27658]
  alpha-D-ribose 1-phosphate = D-ribose 5-phosphate [RHEA:18793]
  Cofactors: Mn(2+)
  Location: Cytoplasm
  Function: Isomerase that catalyzes the conversion of deoxy-ribose 1-phosphate (dRib-1-P) and ribose 1-phosphate (Rib-1-P) to deoxy-ribose 5-phosphate (dRib-5-P) and ribose 5-phosphate (Rib-5-P), respectively.
  Evidence for the pathway: by sequence model
Step 2 of 2: Deoxyribose-phosphate aldolase, gene deoC (BAA_1960), UniProt C3P786, EC 4.1.2.4
  2-deoxy-D-ribose 5-phosphate = D-glyceraldehyde 3-phosphate + acetaldehyde [RHEA:12821]
  Location: Cytoplasm
  Evidence for the pathway: by sequence model
